MONOMER-12965 (cpd27468) in ModelSEED biochemistry

Synonyms: Nsp9; RdRp; an [Equine arteritis virus RNA-directed RNA polymerase]

MetaCyc MONOMER-12965

Formed in:
- MONOMER-12959 <=> MONOMER-12961 + MONOMER-12962 + MONOMER-12963 + MONOMER-12964 + MONOMER-12965 + MONOMER-12966 + MONOMER-12967 + MONOMER-12968 (rxn18085, EC 3.4.21.114)
- MONOMER-12960 <=> MONOMER-12965 + MONOMER-12966 + MONOMER-12967 + MONOMER-12968 (rxn25086, EC 3.4.21.114)
- H2O + MONOMER-12959 <=> MONOMER-12961 + MONOMER-12962 + MONOMER-12963 + MONOMER-12964 + MONOMER-12965 + MONOMER-12966 + MONOMER-12967 + MONOMER-12968 (rxn42759, EC 3.4.21.114)
- H2O + MONOMER-12960 <=> MONOMER-12965 + MONOMER-12966 + MONOMER-12967 + MONOMER-12968 (rxn48278)